EC 2.4.1.B83: 2,6,6-trimethyl-4-hydroxy-1-carboxaldehyde-1-cyclohexene glucosyltransferase (BRENDA)
MetaCyc pathways: crocetin biosynthesis

Diretto, G.; Ahrazem, O.; Rubio-Moraga, A.; Fiore, A.; Sevi, F.; Argandona, J.; Gomez-Gomez, L. UGT709G1 a novel uridine diphosphate glycosyltransferase involved in the biosynthesis of picrocrocin, the precursor of safranal in saffron (Crocus sativus) (2019), New Phytol., 224, 725-740 .
Organisms: Crocus sativus
Protein: A0A343AXU3
Natural substrates and products: UDP-D-glucose + 2,6,6-trimethyl-4-hydroxy-1-carboxaldehyde-1-cyclohexene -> UDP + picrocrocin
Substrates and products: no substrates: crocetin, quercetin, kaempferol, dihydrokaempferol, rhamnetin, isorhamnetin, lutein, apigenin, myricetin, caffeic acid, coumaric acid, genistein, esculetin, trans-cinnamic acid, sinapic acid, indole acetic acid, and abscisic acid
KM: 0.064 mM for 2,6,6-trimethyl-4-hydroxy-1-carboxaldehyde-1-cyclohexene (pH 8.0, 30°C)
kcat: 0.0074 s-1 for 2,6,6-trimethyl-4-hydroxy-1-carboxaldehyde-1-cyclohexene (pH 8.0, 30°C)
kcat/KM: 0.11 mM-1 s-1 for 2,6,6-trimethyl-4-hydroxy-1-carboxaldehyde-1-cyclohexene (pH 8.0, 30°C)
Function: physiological function (coexpression of CCD2L and UGT709G1 in Nicothiana benthamiana leads to interception of carotenoid flux to cleave zeaxanthin and to produce picrocrocin)
Localisation: cytosol
Source tissue: no expression is detected in leaves, corms, or roots; stigma (expression of UGT709G1 occurs preferentially in the earlier developmental stages, with low transcripts levels also detected in fully developed stigmas)
Subunits: x * 57500, calculated from sequence
Crystal structure: homology modeling of structure. The predicted substrate tunnel is formed by the amino acid residues P16, G17, Q18, G19, H20, R45, F82, L89, F201, L290, H359, G361, F381, A382, and Q384
Cloning: expression in Escherichia coli
Names used: UGT709G1